MNXR96939: Cronobetaine outward transport (H+ antiport)

Reaction: PMF (MNXM01) [side 1] + Crotonobetaine (MNXM730037) [side 1] = PMF (MNXM01) [side 2] + Crotonobetaine (MNXM730037) [side 2]
Mass and charge balanced. Transport between compartments.
Compounds:
- PMF (MNXM01; mnx:PMF), H, charge 1, SMILES [H+]
- Crotonobetaine (MNXM730037; biggM:ctbt)

The same reaction in each source database:
- BiGG CTBTt2rpp (Cronobetaine outward transport (H+ antiport)): Crotonobetaine [cytosol] + H+ [cytosol] = Crotonobetaine [periplasm] + H+ [periplasm]
